ERR1 (SGD:S000005920)
GO-CAM causal activity model. Organism: Saccharomyces cerevisiae S288C.

Annotated activities:
- ERR1 has no recorded biological process [no data found: GO_REF:0000015]
- ERR1 has phosphopyruvate hydratase activity [sequence alignment: PMID 7785338]
Other statements:
- ERR1 has no recorded location [no data found: GO_REF:0000015]